Organism: Homo sapiens
Category: Metabolite Pathway / Drug Action

Summary:
Warfarin is a drug part of the anticoagulant drug class, used to dissolve or break down blood clots. Warfarin inhibits vitamin K epoxide reductase complex subunit 1. In the endoplasmic reticulum within the liver, vitamin K1 2,3-epoxide would regularly use vitamin K epoxide reductase complex subunit 1 to become reduced vitamin K (phylloquinone), and then back to vitamin K1 2,3-epoxide continually through vitamin K-dependent gamma-carboxylase, but as warfarin inhibits vitamin K epoxide reductase complex subunit 1, this causes a decreased amount of the reduced form of vitamin K, which in turn causes a decreased coagulability of the blood. The enzyme vitamin K-dependent gamma carboxylase catalyzes precursors of prothrombin and coagulation factors VII, IX and X to prothrombin, and coagulation factors VII, IX and X. From there, these precursors and factors leave the liver cell and enter into the blood capillary bed. Once there, prothrombin is catalyzed into the protein complex prothrombinase complex which is made up of coagulation factor Xa/coagulation factor Va (platelet factor 3). These factors are joined by coagulation factor V. Through the two factors coagulation factor Xa and coagulation factor Va, thrombin is produced, which then uses fibrinogen alpha, beta, and gamma chains to create fibrin (loose). This is then turned into coagulation factor XIIIa, which is activated through coagulation factor XIII A and B chains. From here, fibrin (mesh) is produced which interacts with endothelial cells to cause coagulation. Plasmin is then created from fibrin (mesh), then joined by tissue-type plasminogen activator (reteplase) through plasminogen, and creates fibrin degradation products. These are enzymes that stay in your blood after your body has dissolved a blood clot. Coming back to the factors transported from the liver, coagulation factor X is catalyzed into a group of enzymes called the tenase complex: coagulation factor IX and coagulation factor VIIIa (platelet factor 3). This protein complex is also contributed to by coagulation factor VIII, which through prothrombin is catalyzed into coagulation factor VIIIa. From there, this protein complex is catalyzed into prothrombinase complex, the group of proteins mentioned above, contributing to the above process ending in fibrin degradation products. Another enzyme transported from the liver is coagulation factor IX which becomes coagulation factor IXa, part of the tense complex, through coagulation factor XIa. Coagulation factor XIa is produced through coagulation factor XIIa which converts coagulation XI to become coagulation factor XIa. Coagulation factor XIIa is introduced through chain of activation starting in the endothelial cell with collagen alpha-1 (I) chain, which paired with coagulation factor XII activates coagulation factor XIIa. It is also activated through plasma prekallikrein and coagulation factor XIIa which activate plasma kallikrein, which then pairs with coagulation factor XII simultaneously with the previous collagen chain pairing to activate coagulation XIIa. Lastly, the previously transported coagulation factor VII and tissue factor coming from a vascular injury work together to activate tissue factor: coagulation factor VIIa. This enzyme helps coagulation factor X catalyze into coagulation factor Xa, to contribute to the prothrombinase complex and complete the pathway.

Reactions:
1. Coagulation factor V (F5) => Coagulation factor V (F5) (the change is not specified); catalyst: Prothrombin (F2); EC 3.4.21.5; in Extracellular Space
2. Coagulation factor VIII (F8) => Coagulation factor VIII (F8) (the change is not specified); catalyst: Prothrombin (F2); EC 3.4.21.5; in Extracellular Space
3. Coagulation factor X (F10) => Coagulation factor X (F10) (the change is not specified); catalyst: Tenase complex (F8, F9), Tissue factor:Coagulation factor VIIa (F7, F3); EC 3.4.21.22; in Extracellular Space
4. Prothrombin (F2) => Prothrombin (F2) (the change is not specified); in Extracellular Space
5. Coagulation factor XI (F11) => Coagulation factor XI (F11) (the change is not specified); catalyst: Coagulation factor XII (F12); EC 3.4.21.38
6. Coagulation factor IX (F9) => Coagulation factor IX (F9) (the change is not specified); catalyst: Coagulation factor XI (F11); EC 3.4.21.27; in Extracellular Space
7. Plasminogen (PLG) => Plasminogen (PLG) (the change is not specified); catalyst: Tissue-type plasminogen activator (PLAT); EC 3.4.21.68; in Extracellular Space
8. Fibrinogen (FGA, FGB, FGG) => Fibrin (loose) (FGA, FGB, FGG); catalyst: Prothrombin (F2); EC 3.4.21.5; in Extracellular Space
9. Fibrin (loose) (FGA, FGB, FGG) => Fibrin (mesh) (FGA, FGB, FGG); catalyst: Coagulation factor XIIIa (F13B, F13A1); EC 2.3.2.13; in Extracellular Space
10. Fibrin (mesh) (FGA, FGB, FGG) => Fibrin degradation products (FGA, FGB, FGG); catalyst: Plasminogen (PLG); EC 3.4.21.7; in Extracellular Space
11. Precursors of Prothrombin and coagulation factors VII, IX, ad X (F2) => Prothrombin and coagulation factors VII, IX and X (F2); catalyst: Vitamin K-dependent gamma-carboxylase (GGCX); EC 4.1.1.90; in Extracellular Space
12. Transport: Prothrombin and coagulation factors VII, IX and X (F2) => Prothrombin and coagulation factors VII, IX and X (F2)
13. Vitamin K1 2,3-epoxide => Reduced Vitamin K (phylloquinone); catalyst: Vitamin K epoxide reductase complex subunit 1 (VKORC1); EC 1.1.4.1
14. Reduced Vitamin K (phylloquinone) => Vitamin K1 2,3-epoxide; catalyst: Vitamin K-dependent gamma-carboxylase (GGCX); EC 4.1.1.90

Regulation:
Activation (+): Collagen alpha-1(I) chain (COL1A1) [Extracellular Space]; Coagulation factor XII (F12) [Extracellular Space]; XII activated to XIIa by Collagen
Activation (+): Coagulation factor XII (F12) [Extracellular Space]; XII activated to XIIa by Plasma kallikrein; Plasma kallikrein (KLKB1) [Extracellular Space]
Activation (+): Coagulation factor XII (F12) [Extracellular Space]; Plasma prekallikrein activated to Plasma kallikrein by XIIa; Plasma kallikrein (KLKB1) [Extracellular Space]; Plasma kallikrein (KLKB1)
Inhibition (-): Warfarin; Vitamin K epoxide reductase complex subunit 1 (VKORC1); Warfarin inhibition of Coagulation factor VII
Activation (+): Coagulation factor XIII B chain (F13B); Coagulation factor XIIIa (F13B, F13A1); Coagulation factor XIII A chain (F13A1); Coagulation factor XIII A and B activate to Coagulation factor XIIIa
Activation (+): Tissue factor:Coagulation factor VIIa (F7, F3); Coagulation factor VII (F7); Tissue factor (F3); Activate Coagulatin factor VII to VIIa by binding to Tissue Factor

Linked pathways:
XII activated to XIIa by Collagen; XII activated to XIIa by Plasma kallikrein; Plasma prekallikrein activated to Plasma kallikrein by XIIa; Activate Coagulatin factor VII to VIIa by binding to Tissue Factor; Warfarin inhibition of Coagulation factor VII; Coagulation factor XIII A and B activate to Coagulation factor XIIIa

Proteins:
Coagulation factor V (F5, P12259); Fibrinogen gamma chain (FGG, P02679); Coagulation factor VIII (F8, P00451); Coagulation factor IX (F9, P00740); Tissue factor (F3, P13726); Collagen alpha-1(I) chain (COL1A1, P02452); Plasminogen (PLG, P00747); Coagulation factor X (F10, P00742); Vitamin K epoxide reductase complex subunit 1 (VKORC1, Q9BQB6); Coagulation factor VII (F7, P08709); Coagulation factor XII (F12, P00748); Coagulation factor XIII A chain (F13A1, P00488); Precursors of Prothrombin and coagulation factors VII, IX, ad X (F2, P00734); Prothrombin and coagulation factors VII, IX and X (F2, P00734); Coagulation factor XI (F11, P03951); Prothrombin (F2, P00734); Plasma kallikrein (KLKB1, P03952); Tissue-type plasminogen activator (PLAT, P00750); Coagulation factor XIII B chain (F13B, P05160); Fibrinogen alpha chain (FGA, P02671); Fibrinogen beta chain (FGB, P02675); Vitamin K-dependent gamma-carboxylase (GGCX, P38435)

Metabolites:
Reduced Vitamin K (phylloquinone); Vitamin K1 2,3-epoxide; Warfarin

References:
PMID 18520712, PMID 12173205, PMID 14765194, PMID 20946155, PMID 14765195, PMID 2888762, PMID 15372022, PMID 3754331, PMID 9443882

Pathway: Warfarin Action Pathway (SMP0000268, PW000311)